Tyrosine biosynthesis in Acetobacter fabarum
Subsystem of Ankrah2021 - Genome scale metabolic model of Drosophila gut microbe Acetobacter fabarum (BioModels MODEL2002040002), a genome-scale metabolic model of Acetobacter fabarum. It holds 3 reactions and 7 genes.

reaction | equation | compartment | EC | gene rule | PMID
Prephenate dehydrogenase | NAD+ + Prephenate => 3-(4-Hydroxyphenyl)pyruvate + CO2 + NADH | cytoplasm | 1.3.1.12 | HK20_03695 | -
Tyrosine transaminase | 3-(4-Hydroxyphenyl)pyruvate + L-Glutamate <=> 2-Oxoglutarate + L-Tyrosine | cytoplasm | 2.6.1.5, 2.6.1.57 | HK20_06820 or HK20_09645 or HK20_12630 or HK20_05065 or HK20_12625 or HK20_02865 | -
Prephenate dehydrogenase  NADP | NADP+ + Prephenate => 3-(4-Hydroxyphenyl)pyruvate + CO2 + NADPH | cytoplasm | 1.3.1.12 | HK20_03695 | -

Genes: HK20_03695, HK20_06820, HK20_09645, HK20_12630, HK20_05065, HK20_12625, HK20_02865